A human signalling or metabolic network element (an asterisk marks a variant)

[Definition]
CDKN2A -| (CCND+CDK4/6) -> RB1 // E2F

[Steps]
(1) CDKN2A inhibits (CCND+CDK4/6) ((CCND1, CCND2, CCND3)+(CDK4, CDK6)).
(2) (CCND+CDK4/6) acts upstream of RB1.
(3) RB1 has lost its interaction with E2F (E2F1, E2F2, E2F3).

[Genes]
* CDKN2A; cyclin dependent kinase inhibitor 2A (GeneID 1029)
* CCND1; cyclin D1 (GeneID 595)
* CCND2; cyclin D2 (GeneID 894)
* CCND3; cyclin D3 (GeneID 896)
* CDK4; cyclin dependent kinase 4 (GeneID 1019)
* CDK6; cyclin dependent kinase 6 (GeneID 1021)
* RB1; RB transcriptional corepressor 1 (GeneID 5925)
* E2F1; E2F transcription factor 1 (GeneID 1869)
* E2F2; E2F transcription factor 2 (GeneID 1870)
* E2F3; E2F transcription factor 3 (GeneID 1871)

This network is p16-Cell cycle G1/S.
KEGG network element N00069, Homo sapiens
Type: Reference

[Network maps]
* Pancreatic cancer (nt06262)
* Bladder cancer (nt06265)
* Melanoma (nt06268)
* Glioma (nt06273)
* Cell cycle (cancer) (nt06230)
* Human T-cell leukemia virus 1 (HTLV-1) (nt06160)

[Pathways]
* Cell cycle (hsa04110)

[References]
* Neganova I and Lako M. G1 to S phase cell cycle transition in somatic and embryonic stem cells. J Anat 213:30-44 (2008) doi:10.1111/j.1469-7580.2008.00931.x
* Ohtani N et al. The p16INK4a-RB pathway: molecular link between cellular senescence and tumor suppression. J Med Invest 51:146-53 (2004) doi:10.2152/jmi.51.146
